SLC25A13: innate immunity interactions
Curated in InnateDB. Organism: Homo sapiens.

- ADRB2 physically associates with SLC25A13 (physical association). coimmunoprecipitation, epithelial cell, embryonic kidney cell line, PMID 23798571